# DNAJA1
Organism: Homo sapiens
Identifier: P31689
Protein name: DnaJ homolog subfamily A member 1

Regulation collected from pathway and interaction resources:
1. MAP3K1 (Mitogen-activated protein kinase kinase kinase 1) acts on DNAJA1 [PhosphoPoint, SPIKE; PMID 14743216, 17145710]
2. MAP3K14 (Mitogen-activated protein kinase kinase kinase 14) acts on DNAJA1 [PhosphoPoint, SPIKE; PMID 14743216, 17145710]
3. MAP3K3 (Mitogen-activated protein kinase kinase kinase 3) acts on DNAJA1 [PhosphoPoint, SPIKE; PMID 14743216, 17145710]
4. MAP3K7 (Mitogen-activated protein kinase kinase kinase 7) acts on DNAJA1 [PhosphoPoint, SPIKE; PMID 14743216, 17145710]
5. RIPK1 (Receptor-interacting serine/threonine-protein kinase 1) acts on DNAJA1 [PhosphoPoint, SPIKE; PMID 14743216, 17145710]
6. RIPK3 (Receptor-interacting serine/threonine-protein kinase 3) acts on DNAJA1 [PhosphoPoint, SPIKE; PMID 14743216, 17145710]
7. TXN (Thioredoxin) inhibits DNAJA1 [HPRD, Wang; PMID 16458196]
8. Binding partners, no direction known: ARL4D [HPRD, SPIKE; PMID 16169070]; CD58 [HPRD, SPIKE; PMID 16169070]; CFTR [HINT, HPRD, SPIKE; PMID 17110338, 26618866, 29924966, 10075921, 17145710]; FZR1 [HPRD, SPIKE; PMID 16169070]; HSPA8 [HINT, HPRD, SPIKE; PMID 10075921, 35271311, 16225871, 16189514]; LSM2 [HPRD, Lit-BM-17, SPIKE; PMID 14667819, 15231747, 16189514]; NELFCD [HPRD, SPIKE; PMID 16169070]; TM4SF1 [HPRD, SPIKE; PMID 16169070]

Intercellular roles and location: intracellular